Organism: Mus musculus
Source: miRTarBase
Content: experimentally tested microRNA to target interactions; genes are those of the organism named

Weak evidence from HITS-CLIP聽, PMID 24038734 (1):
Ankrd69

microRNA: hsa-miR-8078
